quercetin 3-O-rhamnoside (cpd25007) in ModelSEED biochemistry

formula C21H19O11, charge -1, mass 448.0; SMILES C[C@@H]1O[C@H](Oc2c(-c3ccc(O)c(O)c3)oc3cc([O-])cc(O)c3c2=O)[C@H](O)[C@H](O)[C@H]1O; InChIKey OXGUCUVFOIWWQJ-TUPRLDOISA-M

MetaCyc CPD-8013

Formed in:
- Quercetin + UDP-L-rhamnose => UDP + 2 H+ + quercetin 3-O-rhamnoside (rxn24733, EC 2.4.1.-)
- UDP-L-rhamnose + CPD-520 <=> UDP + quercetin 3-O-rhamnoside (rxn30951)
- Quercetin + L-Rhamnose => H2O + H+ + quercetin 3-O-rhamnoside (rxn33476, EC 3.2.1.66)
Consumed in:
- quercetin 3-O-rhamnoside + UDP-GLUCOSE <=> UDP + Quercetin 3-O-rhamnoside 7-O-glucoside (rxn24734, EC 2.4.1.-)
- UDP-glucose + quercetin 3-O-rhamnoside <=> UDP + Quercetin 3-O-rhamnoside 7-O-glucoside (rxn24735, EC 2.4.1.-)
- UDP-L-rhamnose + quercetin 3-O-rhamnoside <=> UDP + quercetin-3-O-rhamnoside-7-O-rhamnoside (rxn27012, EC 2.4.1.-)